EMC7 (Homo sapiens): relations recorded in Comparative Toxicogenomics Database
Pathway Commons computed the links between genes from records about chemicals. Many just mean that two genes share a chemical or a treatment in the cited papers.

EMC7 has its state changed by AQP7 [PMID 11972053, 32406909]; AQP9 [PMID 11972053, 19341753, 32406909]; AS3MT [PMID 28537708, 32406909]; CTSL [PMID 23968587, 32406909]; GSTO1 [PMID 16930657, 32406909]; PNP [PMID 12928150, 19248796, 32406909]; SLCO1B1 [PMID 16479312, 32406909].
EMC7 is affected by Bisphenol B [PMID 34186270]; Lactic Acid [PMID 30851411]; N(alpha)-methyl-L-tryptophan [PMID 31054353]; aflatoxin B1 [PMID 27153756]; aristolochic acid A [PMID 33212167]; arsenite(3-) [PMID 32406909]; bisphenol A [PMID 30903817, 34186270]; bisphenol F [PMID 34186270]; bleomycin A5 [PMID 21040473]; chloropicrin [PMID 26352163]; ivermectin [PMID 32959892]; perfluorooctanoic acid [PMID 26879310]; sunitinib [PMID 31533062]; valproic acid [PMID 23179753, 29154799].
EMC7 is in a complex with G3BP1.